Signaling pathway underlying reconsolidation of stimulant-associated contextual memories
Glycogen Synthase Kinase-3 Signaling in Cellular and Behavioral Responses to Psychostimulant Drugs. Jeffrey L. Barr, et al. Biochim Biophys Acta Mol Cell Res. ;1867(9):118746-118746. PMC7313643, F3

Activation of NMDA receptors in the nucleus accumbens and hippocampus following the reactivation of cocaine-contextual memories stimulates a protein phosphatase cascade, through PP2B and PP1, resulting in dephosphorylation of Akt and GSK-3β. GSK-3β can regulate mTORC1 and CREB. Arrows indicate changes in enzyme activity following reactivation of cocaine-associated memories. GSK, glycogen synthase kinase; mTORC1, mammalian target of rapamycin complex 1; PI3K, phosphatidylinositol 3-kinase; PP1, protein phosphatase 1; PP2B, protein phosphatase 2B. CREB, cAMP response element-binding protein. Adapted from & .

Text mining of the figure suggests these Homo sapiens genes: GRIN2B, GRIN2A, PPA1, NPY4R, NPY4R2, CREB1, CREB3, CREB5, CREB3L1, CREB3L2, CREB3L3, CREB3L4, CREM, ATF1, ATF2, AKT1, AKT2, AKT3, PIK3CA, PIK3CB, PIK3CD, PIK3CG, PIK3R3, PIK3R4, PIK3R5, PIK3R6, PIK3R1, PIK3R2, GSK3A, GSK3B, MTOR, RPTOR, RPS6KB1, RPS6KB2
